2-indolinone-3-acetate (cpd21899) in ModelSEED biochemistry

formula C10H8NO3, charge -1, mass 191.0; SMILES O=C([O-])Cc1c(O)[nH]c2ccccc12; InChIKey CBECDMSAFNHLHY-UHFFFAOYSA-M

Synonyms: 2-hydroxy-(1H-indol-3-yl)acetate; 2-indolinone-3-acetic acid; 2-oxindole-3-acetate; 2-oxindole-3-acetic acid; 2-oxoindole-3-acetate; 2-oxoindole-3-acetic acid; OxIAA

MetaCyc 2-OXINDOLE-3-ACETIC-ACID; ChEBI 136436, 188445

Formed in:
- H2O + Indoleacetate => 2 H+ + 2-indolinone-3-acetate (rxn23840)
- H2O + 2-oxindole-3-acetyl-asp <=> L-Aspartate + 2-indolinone-3-acetate (rxn23844)
- H2O + Indoleacetate + Acceptor <=> 2-indolinone-3-acetate + Donor-H2 (rxn43794)
- (nothing) => 2-indolinone-3-acetate (rxn46127)
- NADH + O2 + H+ + Indoleacetate => H2O + NAD + 2-indolinone-3-acetate (rxn51345)
Consumed in:
- 2-indolinone-3-acetate => 7-hydroxy-2-indolinone-3-acetic acid (rxn23841)
- 2-indolinone-3-acetate => 2-OXINDOLE-3-ACETYL-HEXOSE (rxn23847)
- H+ + 2-indolinone-3-acetate + Glucosylated-Glucose-Acceptors <=> 1-O-{2-oxoindol-3-ylacetyl)-beta-D-glucopyranoside + Non-Glucosylated-Glucose-Acceptors (rxn25364, EC 2.4.1.-)
- 2-indolinone-3-acetate => 3-OH-2-oxindole-3-acetate (rxn25380)
- 2-indolinone-3-acetate + Glucosylated-Glucose-Acceptors <=> 1-O-{2-oxoindol-3-ylacetyl)-beta-D-glucopyranoside (rxn44400)
- Succinyl-CoA + 2-indolinone-3-acetate <=> Succinate + (2-oxoindol-3-yl)acetyl-CoA (rxn56782)